# sigI regulon

Organism: Bacillus subtilis 168
Source: CoryneRegNet 7

Targets (1):
Operon starting at BSU_13450
  - sigI (BSU_13450), RNA polymerase sigma factor (heat stress responsive): site CGCATAAAACCCCCTTAATTCTTTAGAAAGGCACGAAATCATGTATAGAACGTC, experimental (DBTBS), PMID 11157964, 17185538

Regulator gene: BSU_13450, RNA polymerase sigma factor (heat stress responsive)
